Ortholog: small nucleolar RNA SNORA81
KEGG ortholog K28343
Symbol: SNORA81

Genes in model organisms:
Homo sapiens (human): 124900411, 124900469, 124900564, SNORA81
